MNXR203437: reaction in the MetaNetX namespace

Reaction: (9Z)-octadecenoyl-CoA (MNXM1364155) + 24-methylpentacosan-1-ol (MNXM150726) = 1-O-24-methylpentacosyl (9Z)-octadecenoate (MNXM1411934) + CoA (MNXM727276)
Mass and charge balanced.
Compounds:
- (9Z)-octadecenoyl-CoA (MNXM1364155; chebi:57387), C39H64N7O17P3S, charge -4, SMILES CCCCCCCC/C=C\CCCCCCCC(=O)SCCNC(=O)CCNC(=O)[C@H](O)C(C)(C)COP(=O)([O-])OP(=O)([O-])OC[C@H]1O[C@@H](N2C=NC3=C2N=CN=C3N)[C@H](O)[C@@H]1OP(=O)([O-])[O-]
- 24-methylpentacosan-1-ol (MNXM150726; chebi:84917), C26H54O, charge 0, SMILES CC(C)CCCCCCCCCCCCCCCCCCCCCCCO
- 1-O-24-methylpentacosyl (9Z)-octadecenoate (MNXM1411934; chebi:232014), C44H86O2, charge 0, SMILES CCCCCCCC/C=C\CCCCCCCC(=O)OCCCCCCCCCCCCCCCCCCCCCCCC(C)C
- CoA (MNXM727276; chebi:57287), C21H32N7O16P3S, charge -4, SMILES CC(C)(COP(=O)([O-])OP(=O)([O-])OC[C@H]1O[C@@H](N2C=NC3=C2N=CN=C3N)[C@H](O)[C@@H]1OP(=O)([O-])[O-])[C@@H](O)C(=O)NCCC(=O)NCCS

The same reaction in each source database:
- Rhea 81819: 24-methylpentacosan-1-ol + (9Z)-octadecenoyl-CoA = 1-O-24-methylpentacosyl (9Z)-octadecenoate + CoA
